Organism: not recorded

Reactions catalysed:
Inositol + NAD <=> scyllo-Inosose + NADH + Hydrogen Ion

Enzyme or complex: Putative dehydrogenase (SGR_1277, UniProt B1VVC2)